Reaction: dIMP (MNXM1922) + H(+) (MNXM1) + ADP (MNXM40333) = ATP (MNXM3) + 2'-deoxyinosine (MNXM935)
Mass and charge balanced.
Compounds:
- dIMP (MNXM1922; chebi:61194), C10H11N4O7P, charge -2, SMILES O=C1NC=NC2=C1N=CN2[C@H]1C[C@H](O)[C@@H](COP(=O)([O-])[O-])O1
- H(+) (MNXM1; mnx:PROTON), H, charge 1, SMILES [H+]
- ADP (MNXM40333; chebi:456216), C10H12N5O10P2, charge -3, SMILES NC1=NC=NC2=C1N=CN2[C@@H]1O[C@H](COP(=O)([O-])OP(=O)([O-])[O-])[C@@H](O)[C@H]1O
- ATP (MNXM3; chebi:30616), C10H12N5O13P3, charge -4, SMILES NC1=NC=NC2=C1N=CN2[C@@H]1O[C@H](COP(=O)([O-])OP(=O)([O-])OP(=O)([O-])[O-])[C@@H](O)[C@H]1O
- 2'-deoxyinosine (MNXM935; chebi:28997), C10H12N4O4, charge 0, SMILES O=C1NC=NC2=C1N=CN2[C@H]1C[C@H](O)[C@@H](CO)O1

The same reaction in each source database:
- BiGG: ADP C10H12N5O10P2 + DIMP C10H12N4O7P = ATP C10H12N5O13P3 + Deoxyinosine
- ModelSEED: ATP + Deoxyinosine = ADP + H+ + dIMP

Names: Deoxyinosine kinase; deoxyinosine kinase; DINSK

Source identifiers: BiGG DINSK, ModelSEED rxn10055
MetaNetX MNXR97464
